LATS1-PCBP2-SAV1-STK3-STK4 complex
Homo sapiens, CORUM

PCBP2 can function as a component of the Hippo complex, enhancing signaling, suppressing activity of YAP and TAZ, and altering the growth characteristics of cells.

Synonyms: LATS1-PCBP2-SAV1-MST1-MST2 complex
Functions: regulation of hippo signaling
Cell line: HEK293 cells; MCF10A cells
Purification: anti tag coimmunoprecipitation; fluorescence microscopy
Reference: PMID 27215387

Subunits (5):
- LATS1 (large tumor suppressor kinase 1): Serine/threonine-protein kinase LATS1
- PCBP2 (poly(rC) binding protein 2): Poly(rC)-binding protein 2
- SAV1 (salvador family WW domain containing protein 1): Protein salvador homolog 1
- STK3 (serine/threonine kinase 3): Serine/threonine-protein kinase 3
- STK4 (serine/threonine kinase 4): Serine/threonine-protein kinase 4
